Malonyl-CoA biosynthesis in Ceratophyllum demersum (Rigid hornwort) (Coontail)

Class: Lipid metabolism

Sub-pathway: malonyl-CoA from acetyl-CoA
Step 1 of 1: Acetyl-coenzyme A carboxylase carboxyl transferase subunit beta, chloroplastic, gene accD, UniProt A8SEB2, EC 2.1.3.15
  N(6)-carboxybiotinyl-L-lysyl-[protein] + acetyl-CoA = N(6)-biotinyl-L-lysyl-[protein] + malonyl-CoA [RHEA:54728]
  Cofactors: Zn(2+)
  Location: Plastid, chloroplast stroma
  Evidence for the pathway: by sequence model
